Compound: Selenodiglutathione
KEGG compound C18870
Also called: GSSeSG

## Properties
- Formula: C20H32N6O12S2Se
- Exact mass: 692.0685
- Mol weight: 691.61

## Reactions
- Selenite + 4 Glutathione + 2 H+ <=> Selenodiglutathione + Glutathione disulfide + 3 H2O (R09367)
- Selenodiglutathione + Glutathione <=> Glutathioselenol + Glutathione disulfide (R09368)

## Pathways
- Selenocompound metabolism (map00450)

## Cross-references
- PubChem: 124489542
- ChEBI: 26634
